Reaction: 2,4,6-Trichlorophenyl-alpha-D-glucopyranoside <-> 1,5-Anhydro-D-fructose + 2,4,6-Trichlorophenol (SABIO-RK)
MetaNetX Reaction: MNXR133528

Gracilariopsis sp.: exo-(1->4)-alpha-D-glucan lyase (EC 4.2.2.13). Source: Detailed dissection of a new mechanism for glycoside cleavage: alpha-1,4-glucan lyase (PMID 14596624).
  - 2,4,6-Trichlorophenyl-alpha-D-glucopyranoside => 2,4,6-Trichlorophenol + 1,5-Anhydro-D-fructose; rate law Michaelis-Menten; pH 6, 30 °C; Km(2,4,6-Trichlorophenyl-alpha-D-glucopyranoside) 0.00077 M, kcat/Km(2,4,6-Trichlorophenyl-alpha-D-glucopyranoside) 1300 M^-1 s^-1, kcat 1 s^-1, pKa 6.39, concentration(2,4,6-Trichlorophenyl-alpha-D-glucopyranoside) 0.0002 to 0.0024 M